p75NTR signals via NF-kB

Organism: Homo sapiens
Source: Reactome R-HSA-193639; GO: negative regulation of apoptotic process (GO:0043066)

The NF-kB pathway is an important pro-survival signalling pathway activated by mature NGF, but not BDNF or NT-3, through p75NTR. It is unclear whether TRKA activity also affects NF-kB activation.
References, PMID: 16997282

Parent pathway: p75 NTR receptor-mediated signalling
Contains the pathways:
- NF-kB is activated and signals survival
- p75NTR recruits signalling complexes

Participating genes (sub-pathways included) (16): IKBKB, IRAK1, MYD88, NFKB1, NFKBIA, NGF, NGFR, PRKCI, RELA, RIPK2, RPS27A, SQSTM1, TRAF6, UBA52, UBB, UBC